H1-0
Organism: Homo sapiens
Identifier: P07305
Protein name: Histone H1.0

Regulation collected from pathway and interaction resources:
1. ATM (Serine-protein kinase ATM) acts on H1-0 [SPIKE; PMID 17525332]
2. Binding partners, no direction known: CDK2 [BioGRID, HINT; PMID 16365885, 17224799, 19829063, 12383116, 12800980, 12949733, 12970441, 15147269, 16985050, 17361108, 18719096, 23543736]; IKBKG [InnateDB, Lit-BM-17; PMID 20098747]; KPNA2 [HPRD, SPIKE; PMID 10228156, 16189514]; KPNB1 [HINT, HPRD; PMID 30824373, 35271311, 10228156]; NOA1 [HPRD, SPIKE; PMID 16169070, 17145710]; RAD51B [HPRD, Lit-BM-17, SPIKE; PMID 4595808, 14595808, 16189514]

Intercellular roles and location: intracellular